Organism: Macrococcoides caseolyticum JCSC5402
EC: 4.3.3.6
Specific function: Catalyzes the formation of pyridoxal 5'-phosphate from ribose 5-phosphate (RBP), glyceraldehyde 3-phosphate (G3P) and ammonia. The ammonia is provided by the PdxT subunit. Can also use ribulose 5-phosphate and dihydroxyacetone phosphate as substrates, resulting from enzyme-catalyzed isomerization of RBP and G3P, respectively.
Domains: SOR_SNZ (PF01680)

Pathways
Biosynthesis of cofactors (map01240); pyridoxal 5'-phosphate biosynthesis; Vitamin B6 metabolism (map00750)

Gene Ontology
Biological process: pyridoxal phosphate biosynthetic process
Molecular function: pyridoxal 5'-phosphate synthase (glutamine hydrolysing) activity

References
PMID 19074389

Protein: Pyridoxal 5'-phosphate synthase subunit PdxS (gene PDXS, UniProt B9E8T2, HMDBP13018); also called PLP synthase subunit PdxS, Pdx1